amino acid metabolism in Lactococcus lactis subsp. cremoris MG1363
Subsystem of iNF517, a genome-scale metabolic model of Lactococcus lactis subsp. cremoris MG1363. It holds 1 reaction and 1 gene.

reaction | equation | compartment | EC | gene rule | PMID
Valyl tRNA synthetase | ATP + TRNA(Val) + L-Valine -> AMP + H+ + Diphosphate + L-Valyl-tRNA(Val) | cytosol | - | valS [LLMG_RS12325] | -